PSMB4 (Homo sapiens): relations recorded in Comparative Toxicogenomics Database
Pathway Commons computed the links between genes from records about chemicals. Many just mean that two genes share a chemical or a treatment in the cited papers.

PSMB4 has its expression controlled by EGF.
PSMB4 has its state changed by AQP7 [PMID 11972053, 32406909]; AQP9 [PMID 11972053, 19341753, 32406909]; AS3MT [PMID 28537708, 32406909]; CTSL [PMID 23968587, 32406909]; GSTO1 [PMID 16930657, 32406909]; PNP [PMID 12928150, 19248796, 32406909]; SLCO1B1 [PMID 16479312, 32406909].
PSMB4 is affected by 5-aza-2'-deoxycytidine [PMID 19294695]; Arsenic Trioxide [PMID 20458559, 29633893]; Delta(9)-tetrahydrocannabinol [PMID 29691375]; N-benzyloxycarbonyl-L-leucyl-L-leucyl-L-leucinal [PMID 31806706]; Selenium [PMID 19244175]; Vitamin E [PMID 19244175]; aminoglutethimide [PMID 26102013]; aristolochic acid A [PMID 33212167]; arsenite(3-) [PMID 23974009, 32406909]; benzo[a]pyrene [PMID 20097212]; benzo[a]pyrene diol epoxide I [PMID 19150397, 20018196]; bisphenol A [PMID 37567409]; cadmium atom [PMID 35301059]; chloropicrin [PMID 26352163]; cobalt dichloride [PMID 19376846]; copper(II) sulfate [PMID 19549813]; diethylstilbestrol [PMID 15890375, 36621641]; hydrogen peroxide [PMID 34581912]; ivermectin [PMID 32959892]; microcystin RR [PMID 19111056]; poly(propyleneimine) analog [PMID 16308212]; rotenone [PMID 27345029]; sodium arsenite [PMID 15725613]; stattic [PMID 24627483]; sunitinib [PMID 31533062].
PSMB4 is affected by trichostatin A [PMID 19294695]; vorinostat [PMID 17593366].
PSMB4 is in a complex with G3BP1.